Data on one enzyme class from the literature (BRENDA)
Reaction: (2E)-3-phenylprop-2-enoate + NADH + H+ + O2 = (2E)-3-(2,3-dihydroxyphenyl)prop-2-enoate + NAD+

Burlingame, R.; Chapmen, P.J. Catabolism of phenylpropionic acid and its 3-hydroxy-derivative by Escherichia coli (1983), J. Bacteriol., 155, 113-121.
Organisms: Escherichia coli, Escherichia coli KK334
Natural substrates and products: 3-phenylpropionate + NADH + H+ + O2 -> 3-(2,3-dihydroxyphenyl)propionate + NAD+ (enables utilization of 3-phenylpropionate as carbon source) [Escherichia coli, Escherichia coli KK334]
Substrates and products: 3-phenylpropionate + NADH + H+ + O2 -> 3-(2,3-dihydroxyphenyl)propionate + NAD+ [Escherichia coli, Escherichia coli KK334]
Cofactors: NADH [Escherichia coli]

Burlingame, R.P.; Wyman, L.; Chapman, P.J. Isolation and characterization of Escherichia coli mutants defective for phenylpropionate degradation (1986), J. Bacteriol., 168, 55-64.
Organisms: Escherichia coli
Natural substrates and products: 3-phenylpropionate + NADH + H+ + O2 -> 3-(cis-5,6-dihydroxycyclohexa-1,3-dien-1-yl)propanoate + NAD+ (enables utilization of 3-phenylpropionate as carbon source)
Substrates and products: 3-phenylpropionate + NADH + H+ + O2 -> 3-(cis-5,6-dihydroxycyclohexa-1,3-dien-1-yl)propanoate + NAD+
Cofactors: NADH

Diaz, E.; Ferrandez, A.; Garcia, J.L. Characterization of the hca cluster encoding the dioxygenolytic pathway for initial catabolism of 3-phenylpropionic acid in Escherichia coli K-12 (1998), J. Bacteriol., 180, 2915-2923.
Organisms: Escherichia coli
Natural substrates and products: 3-phenylpropionate + NADH + H+ + O2 -> 3-[(5S,6R)-5,6-dihydroxycyclohexa-1,3-dien-1-yl]propanoic acid + NAD+ (enables utilization of 3-phenylpropionate as carbon source, important role in wine making, aging and storage)
Substrates and products: 3-phenylpropionate + NADH + H+ + O2 -> 3-[(5S,6R)-5,6-dihydroxycyclohexa-1,3-dien-1-yl]propanoic acid + NAD+; cinnamic acid + NADH + H+ + O2 -> cinnamic acid-2,3-dihydrodiol + NAD+
Cofactors: NADH
Subunits: tetramer (gene products from hcaA1, hcaA2, hcaC and hcaD, 1 * 51109 + 1 * 20579 + 1 * 11328 + 1 * 43978, subunit masses calculated from deduced amino acid sequences)
Molecular weight: 11328 Da (gene products from hcaA1, hcaA2, hcaC and hcaD, 1 * 51109 + 1 * 20579 + 1 * 11328 + 1 * 43978, subunit masses calculated from deduced amino acid sequences); 20579 Da (gene products from hcaA1, hcaA2, hcaC and hcaD, 1 * 51109 + 1 * 20579 + 1 * 11328 + 1 * 43978, subunit masses calculated from deduced amino acid sequences); 43978 Da (gene products from hcaA1, hcaA2, hcaC and hcaD, 1 * 51109 + 1 * 20579 + 1 * 11328 + 1 * 43978, subunit masses calculated from deduced amino acid sequences); 51109 Da (gene products from hcaA1, hcaA2, hcaC and hcaD, 1 * 51109 + 1 * 20579 + 1 * 11328 + 1 * 43978, subunit masses calculated from deduced amino acid sequences)
Cloning: expressed in Salmonella typhimurium

Turlin, E.; Perrotte-Piquemal, M.; Danchin, A.; Biville, F. Regulation of the early steps of 3-phenylpropionate catabolism in Escherichia coli (2001), J. Mol. Microbiol. Biotechnol., 3, 127-133.
Organisms: Escherichia coli
Natural substrates and products: 3-phenylpropionate + NADH + H+ + O2 -> 3-[(5S,6R)-5,6-dihydroxycyclohexa-1,3-dien-1-yl]propanoic acid + NAD+ (enables utilization of 3-phenylpropionate as carbon source)
Substrates and products: 3-phenylpropionate + NADH + H+ + O2 -> 3-[(5S,6R)-5,6-dihydroxycyclohexa-1,3-dien-1-yl]propanoic acid + NAD+
Cofactors: NADH
Cloning: expressed in Salmonella typhimurium

Turlin, E.; Sismeiro, O.; Le Caer, J.P.; Labas, V.; Danchin, A.; Biville, F. 3-phenylpropionate catabolism and the Escherichia coli oxidative stress response (2005), Res. Microbiol., 156, 312-321.
Organisms: Escherichia coli
Natural substrates and products: 3-phenylpropionate + NADH + H+ + O2 -> 3-[(5S,6R)-5,6-dihydroxycyclohexa-1,3-dien-1-yl]propanoic acid + NAD+ (involved in oxidative stress response)
Substrates and products: 3-phenylpropionate + NADH + H+ + O2 -> 3-[(5S,6R)-5,6-dihydroxycyclohexa-1,3-dien-1-yl]propanoic acid + NAD+
Cofactors: NADH

Chalabaev, S.; Turlin, E.; Bay, S.; Ganneau, C.; Brito-Fravallo, E.; Charles, J.F.; Danchin, A.; Biville, F. Cinnamic acid, an autoinducer of its own biosynthesis, is processed via Hca enzymes in Photorhabdus luminescens (2008), Appl. Environ. Microbiol., 74, 1717-1725.
Organisms: Photorhabdus luminescens, Photorhabdus luminescens TT01R
Substrates and products: 3-phenylpropionate + NADH + H+ + O2 -> 3-[(5S,6R)-5,6-dihydroxycyclohexa-1,3-dien-1-yl]propanoic acid + NAD+ [Photorhabdus luminescens, Photorhabdus luminescens TT01R]; cinnamic acid + NADH + H+ + O2 -> cinnamic acid-2,3-dihydrodiol + NAD+ (HcaE is involved in degradation of endogenous cinnamic acid) [Photorhabdus luminescens, Photorhabdus luminescens TT01R]
Activators (+): Cinnamic acid (induces the expression of the hca operon, the plu2201 and plu2202 genes, and stlA expression) [Photorhabdus luminescens]
Function: physiological function (Hca dioxygenase is involved in the consumption of endogenous cinnamic acid but is not required for 3,5-dihydroxy-4-isopropylstilbene antibiotic production. Disruption of hcaE abolishes the stationary-phase-dependent decrease of extracellular cinnamic acid evidenced in the wild-type strain, hcaE disruption increases stlA expression, thus enhancing cinnamic acid synthesis. Effect of cinnamic acid on plu2201 and plu2202 expression requires HcaR, whereas HcaR is not required for cinnamic acid-induced stlA expression) [Photorhabdus luminescens]

Enzyme: EC 1.14.12.19: 3-phenylpropanoate dioxygenase.
Class: Oxidoreductases > Acting on paired donors, with incorporation or reduction of molecular oxygen > With NADH or NADPH as one donor, and incorporation of two atoms of oxygen into the other donor
Synonyms: 3-phenylpropionate dioxygenase, Hca dioxygenase, HcA1A2CD, HcaA1A2CD
BRENDA pathways: 3-phenylpropionate degradation
KEGG pathways: Microbial metabolism in diverse environments; Phenylalanine metabolism
MetaCyc pathways: 3-phenylpropanoate and 3-(3-hydroxyphenyl)propanoate degradation to 2-hydroxypentadienoate; cinnamate and 3-hydroxycinnamate degradation to 2-hydroxypentadienoate
Burlingame 1983, Names used: 3-phenylpropionate dioxygenase [Escherichia coli]; Hca dioxygenase [Escherichia coli]; HcaA1A2CD [Escherichia coli]
Burlingame 1986, Protein: and enzyme deficiency strains obtained from mutagenesis with ethylmethane sulfonate
Burlingame 1986, Names used: 3-phenylpropionate dioxygenase; Hca dioxygenase; HcaA1A2CD
Diaz 1998, Names used: 3-phenylpropionate dioxygenase; Hca dioxygenase; HcaA1A2CD
Turlin 2001, Names used: 3-phenylpropionate dioxygenase; Hca dioxygenase; HcA1A2CD
Turlin 2005, Names used: 3-phenylpropionate dioxygenase; Hca dioxygenase; HcA1A2CD
Chalabaev 2008, Protein: TT01R strains [Photorhabdus luminescens, Photorhabdus luminescens TT01R]
Chalabaev 2008, Names used: Hca dioxygenase [Photorhabdus luminescens]